2-deoxy-D-ribose 1-phosphate degradation in Streptococcus uberis (strain ATCC BAA-854 / 0140J)

Class: Carbohydrate degradation

Sub-pathway: D-glyceraldehyde 3-phosphate and acetaldehyde from 2-deoxy-alpha-D-ribose 1-phosphate
Step 1 of 2: Phosphopentomutase, gene deoB (SUB1049), UniProt B9DUK3, EC 5.4.2.7
  2-deoxy-alpha-D-ribose 1-phosphate = 2-deoxy-D-ribose 5-phosphate [RHEA:27658]
  alpha-D-ribose 1-phosphate = D-ribose 5-phosphate [RHEA:18793]
  Cofactors: Mn(2+)
  Location: Cytoplasm
  Evidence for the pathway: by sequence model
Step 2 of 2: Deoxyribose-phosphate aldolase, gene deoC (SUB0952), UniProt B9DS93, EC 4.1.2.4
  2-deoxy-D-ribose 5-phosphate = D-glyceraldehyde 3-phosphate + acetaldehyde [RHEA:12821]
  Location: Cytoplasm
  Function: Catalyzes a reversible aldol reaction between acetaldehyde and D-glyceraldehyde 3-phosphate to generate 2-deoxy-D-ribose 5-phosphate.
  Evidence for the pathway: by sequence model
